# bamB, BamABCDE complex OM biogenesis lipoprotein (Escherichia coli K-12)

Lipid-related gene in the LIPID MAPS Proteome Database (LMP007689). Gene ID 946982. UniProt P77774.

Synonyms: ECK2508; JW2496; yfgL
Summary: BamB binds PQQ and is involved in the PQQ-mediated radiation stress repsonse, bamB mutants are UV-sensitive, and BamB has PQQ-stimulated autophosphorylating Ser/Thr protein kinase activity (Khairnar, 2007). [More information is available at EcoGene: EG14208]. YfgL is, based on sequence analysis, a lipoprotein in Escherichia coli . [More information is available at EcoCyc: G7320].